# ISL1
Type: protein
Organism: Homo sapiens
Identifier: P61371
Protein name: Insulin gene enhancer protein ISL-1

Curated causal relations that act on it:
1. LHX3 (LIM/homeobox protein Lhx3) up-regulates the activity of ISL1 by binding.
  Evidence (PMID 9452425; Homo sapiens): The Lhx3-Isl1 C terminus interaction was dependent on the LIM domains of Lhx3. The combinatorial expression of the LIM homeodomain proteins Isl1, Isl2, Lhx1, and Lhx3 in subsets of developing motor neurons correlates with the future organization of these neurons into motor columns with distinct innervation targets, implying a functional role for LIM homeodomain protein combinations in the specification of neuronal identity